Organism: Homo sapiens
Source: scConnect, family

Members (23):
- ACKR1, ACKR2, ACKR3, ACKR4, CCR1, CCR10, CCR2, CCR3, CCR4, CCR5, CCR6, CCR7, CCR8, CCR9, CCRL2, CX3CR1, CXCR1, CXCR2, CXCR3, CXCR4, CXCR5, CXCR6, XCR1

Category: Chemokine receptors